D-gluconate degradation in Homo sapiens (Human)

Class: Carbohydrate acid metabolism

Member: Gluconokinase, gene IDNK, UniProt Q5T6J7, EC 2.7.1.12
  D-gluconate + ATP => 6-phospho-D-gluconate + ADP + H(+) [RHEA:19433] PMID:23067238, PMID:24896608
  Function: [Isoform 1]: Phosphorylates gluconate to 6-phosphogluconate.
